Gpr18 (MGI:MGI:107859)
GO-CAM causal activity model. Organism: Mus musculus.

Annotated activities:
- Gpr18 acts causally upstream of or within CD8-positive, alpha-beta intraepithelial T cell differentiation [mutant phenotype: PMID 25348153]
- Gpr18 acts causally upstream of or within negative regulation of tumor necrosis factor production [mutant phenotype: PMID 25348153]
- Gpr18 acts causally upstream of or within CD8-positive, gamma-delta intraepithelial T cell differentiation [mutant phenotype: PMID 25348153]
- Gpr18 acts causally upstream of or within negative regulation of leukocyte chemotaxis [mutant phenotype: PMID 25348153]